A compound

[Properties]
* Formula: C19H30N4O16P2
* Exact mass: 632.1132
* Mol weight: 632.41

[Reactions]
* UDP-2,4-diacetamido-2,4,6-trideoxy-beta-L-idose <=> this compound (R12563, EC 5.1.3.-)
* this compound + H2O <=> 2,4-Diacetamido-2,4,6-trideoxy-beta-L-gulose + UDP (R12564, EC 3.6.1.-)

[Pathways]
* O-Antigen nucleotide sugar biosynthesis (map00541)
* Metabolic pathways (map01100)
* Biosynthesis of nucleotide sugars (map01250)

[Modules]
* CMP-8eLeg5Ac7Ac biosynthesis, UDP-GlcNAc => CMP-8eLeg5Ac7Ac (M01008)

This compound is UDP-2,4-diacetamido-2,4,6-trideoxy-beta-L-gulose.
KEGG compound C22253
